One subsystem of Salb-GEM, a genome-scale metabolic model of Streptomyces albus J1074: 154 reactions and 143 genes.
The model file names no subsystems; reactions are grouped by the subsystem or pathway that their identifiers have in BiGG, VMH, KEGG or MetaCyc, so a group may be only a fragment of its pathway.

reaction | equation | compartment | EC | gene rule | PMID
acyl-carrier protein synthase | apoprotein + CoA => acyl carrier protein + H+ + Adenosine 3',5'-bisphosphate | cytoplasm | 2.7.8.7 | XNR_3772 | -
acyl-carrier-protein phosphodiesterase (cpk) | Acyl carrier protein (specific to coelimycin) + H2O => apoprotein [acyl carrier protein] (cpk) + H+ + Pantetheine 4'-phosphate | cytoplasm | - | XNR_3044 | -
pantetheine-phosphate adenylyltransferase | ATP + H+ + Pantetheine 4'-phosphate => Dephospho-CoA + Diphosphate | cytoplasm | 2.7.7.3 | XNR_1238 | -
dephospho-CoA kinase | ATP + Dephospho-CoA <=> ADP + CoA + H+ | cytoplasm | 2.7.1.24 | XNR_4886 | -
4-amino-4-deoxychorismate synthase | chorismate + L-Glutamine <=> 4-amino-4-deoxychorismate + L-Glutamate | cytoplasm | 2.6.1.85 | XNR_3034 or XNR_5308 or XNR_5862 | -
4-aminobenzoate synthase | 4-amino-4-deoxychorismate => 4-Aminobenzoate + H+ + Pyruvate | cytoplasm | 4.1.3.38 | XNR_5309 | -
dihydropteroate synthase | 4-Aminobenzoate + 6-hydroxymethyl-dihydropterin pyrophosphate => Dihydropteroate + Diphosphate | cytoplasm | 2.5.1.15 | XNR_1663 or XNR_3436 | -
dihydrofolate synthase | ATP + Dihydropteroate + L-Glutamate => ADP + 7,8-Dihydrofolate + H+ + Phosphate | cytoplasm | 6.3.2.12, 6.3.2.17 | XNR_4331 | -
dihydrofolate reductase | 7,8-Dihydrofolate + H+ + NADPH <=> NADP+ + 5,6,7,8-Tetrahydrofolate | cytoplasm | 1.5.1.3 | - | -
3-methyl-2-oxobutanoate hydroxymethyltransferase | 3-Methyl-2-oxobutanoate + H2O + 5,10-Methylenetetrahydrofolate <=> 2-Dehydropantoate + 5,6,7,8-Tetrahydrofolate | cytoplasm | 2.1.2.11 | XNR_4623 | -
2-dehydropantoate 2-reductase | 2-Dehydropantoate + H+ + NADPH <=> NADP+ + (R)-Pantoate | cytoplasm | 1.1.1.169 | XNR_4832 | -
pantothenate synthase | beta-Alanine + ATP + (R)-Pantoate => AMP + H+ + (R)-Pantothenate + Diphosphate | cytoplasm | 6.3.2.1 | XNR_3473 | -
pantothenate kinase | ATP + (R)-Pantothenate => D-4'-Phosphopantothenate + ADP + H+ | cytoplasm | 2.7.1.33 | XNR_3476 or XNR_3763 | -
phosphopantothenate-cysteine ligase | D-4'-Phosphopantothenate + CTP + L-Cysteine => N-((R)-4-Phosphopantothenoyl)-L-cysteine + CMP + H+ + Diphosphate | cytoplasm | 6.3.2.5 | XNR_5374 | -
phosphopantothenoylcysteine decarboxylase | N-((R)-4-Phosphopantothenoyl)-L-cysteine + H+ => CO2 + Pantetheine 4'-phosphate | cytoplasm | 4.1.1.36 | XNR_5374 | -
D-alanine transaminase | D-Alanine + Pyridoxal 5'-phosphate <=> Pyridoxamine 5'-phosphate + Pyruvate | cytoplasm | - | XNR_0091 or XNR_1361 | -
pyridoxamine 5'-phosphate oxidase | H2O + O2 + Pyridoxamine 5'-phosphate => Hydrogen peroxide + Ammonium + Pyridoxal 5'-phosphate | cytoplasm | 1.4.3.5 | XNR_2238 or XNR_2267 | -
alanine transaminase | L-Alanine + Pyridoxal 5'-phosphate => Pyridoxamine 5'-phosphate + Pyruvate | cytoplasm | - | XNR_0091 or XNR_1361 | -
1-deoxy-D-xylulose 5-phosphate synthase | Glyceraldehyde 3-phosphate + H+ + Pyruvate => CO2 + 1-deoxy-D-xylulose 5-phosphate | cytoplasm | 2.2.1.7 | XNR_0772 | -
1-deoxy-D-xylulose reductoisomerase | 1-deoxy-D-xylulose 5-phosphate + H+ + NADPH <=> 2-C-methyl-D-erythritol 4-phosphate + NADP+ | cytoplasm | 1.1.1.267 | XNR_1164 | -
2-C-methyl-D-erythritol 4-phosphate cytidylyltransferase | 2-C-methyl-D-erythritol 4-phosphate + CTP + H+ <=> 4-(cytidine 5'-diphospho)-2-C-methyl-D-erythritol + Diphosphate | cytoplasm | 2.7.7.60 | XNR_2567 | -
4-(cytidine 5'-diphospho)-2-C-methyl-D-erythritol kinase | 4-(cytidine 5'-diphospho)-2-C-methyl-D-erythritol + ATP => 2-phospho-4-(cytidine 5'-diphospho)-2-C-methyl-D-erythritol + ADP + H+ | cytoplasm | 2.7.1.148 | XNR_2086 | -
2-C-methyl-D-erythritol 2,4-cyclodiphosphate synthase | 2-phospho-4-(cytidine 5'-diphospho)-2-C-methyl-D-erythritol => 2-C-methyl-D-erythritol 2,4-cyclodiphosphate + CMP | cytoplasm | 4.6.1.12 | XNR_2566 | -
2C-methyl-D-erythritol 2,4 cyclodiphosphate dehydratase | 2-C-methyl-D-erythritol 2,4-cyclodiphosphate + NADH => 1-hydroxy-2-methyl-2-(E)-butenyl 4-diphosphate + H2O + NAD+ | cytoplasm | 1.17.4.3 | XNR_1162 | -
1-hydroxy-2-methyl-2-(E)-butenyl 4-diphosphate reductase (dmpp) | 1-hydroxy-2-methyl-2-(E)-butenyl 4-diphosphate + H+ + NADH => Dimethylallyl diphosphate + H2O + NAD+ | cytoplasm | 1.17.7.4 | XNR_4145 | -
dimethylallyltranstransferase | Dimethylallyl diphosphate + Isopentenyl diphosphate => Geranyl diphosphate + Diphosphate | cytoplasm | 2.5.1.1 | XNR_0269 or XNR_1552 or XNR_5683 or XNR_5847 | -
geranyltranstransferase | Geranyl diphosphate + Isopentenyl diphosphate => Farnesyl diphosphate + Diphosphate | cytoplasm | 2.5.1.10 | XNR_0269 or XNR_1552 or XNR_5683 or XNR_5847 | -
Heme O synthase | Farnesyl diphosphate + H2O + Protoheme => Heme O + Diphosphate | cytoplasm | 2.5.1.141 | XNR_4930 | -
Heme A synthase | H2O + Heme O => 4 H+ + Heme A | cytoplasm | 1.3 | XNR_4933 | -
Undecaprenyl diphosphate synthase | Farnesyl diphosphate + 8 Isopentenyl diphosphate => 8 Diphosphate + Undecaprenyl diphosphate | cytoplasm | 2.5.1.31 | XNR_4414 | -
isopentenyl-diphosphate D-isomerase | Isopentenyl diphosphate <=> Dimethylallyl diphosphate | cytoplasm | 5.3.3.2 | XNR_0281 | -
1-hydroxy-2-methyl-2-(E)-butenyl 4-diphosphate reductase (ipdp) | 1-hydroxy-2-methyl-2-(E)-butenyl 4-diphosphate + H+ + NADH => H2O + Isopentenyl diphosphate + NAD+ | cytoplasm | 1.17.1.2 | XNR_4145 | -
thiazole phosphate synthesis | ATP + dehydroglycine + 1-deoxy-D-xylulose 5-phosphate + H+ + [Enzyme]-S-sulfanylcysteine + NADPH => 4-Methyl-5-(2-phosphoethyl)-thiazole + AMP + CO2 + 2 H2O + [Enzyme]-cysteine + NADP+ + Diphosphate | cytoplasm | - | XNR_1347 and XNR_4770 | -
thiamine-phosphate diphosphorylase | 2-Methyl-4-amino-5-hydroxymethylpyrimidine diphosphate + 4-Methyl-5-(2-phosphoethyl)-thiazole + H+ <=> Diphosphate + Thiamin monophosphate | cytoplasm | 2.5.1.3 | XNR_4774 | -
thiamine-phosphate kinase | ATP + Thiamin monophosphate => ADP + Thiamine diphosphate | cytoplasm | 2.7.4.16 | XNR_1244 | -
nucleoside triphosphate phosphohydrolase | H2O + Thiamine diphosphate => H+ + Phosphate + Thiamin monophosphate | cytoplasm | 3.6.1.15 | XNR_1777 | -
ISC/NIF Cysteine desulfuration | L-Cysteine + [Enzyme]-cysteine => L-Alanine + [Enzyme]-S-sulfanylcysteine | cytoplasm | 2.8.1.7 | XNR_1347 or XNR_4723 or XNR_4941 | -
8-amino-7-oxononanoate synthase | L-Alanine + Pimeloyl-[acyl-carrier protein] => 8-Amino-7-oxononanoate + acyl carrier protein + CO2 | cytoplasm | 2.3.1.47 | XNR_5561 | -
adenosylmethionine-8-amino-7-oxononanoate transaminase | 8-Amino-7-oxononanoate + S-Adenosyl-L-methionine <=> S-Adenosyl-4-methylthio-2-oxobutanoate + 7,8-Diaminononanoate | cytoplasm | 2.6.1.62 | XNR_5559 | -
dethiobiotin synthase | ATP + CO2 + 7,8-Diaminononanoate <=> ADP + Dethiobiotin + 3 H+ + Phosphate | cytoplasm | 6.3.3.3 | XNR_5558 | -
Biotin synthase | [2Fe-2S] iron-sulfur cluster + S-Adenosyl-L-methionine + Dethiobiotin => [2Fe-1S] desulfurated iron-sulfur cluster + Biotin + 5'-Deoxyadenosine + H+ + L-Methionine | cytoplasm | 2.8.1.6 | XNR_5560 | -
SUF [2Fe-2S] regeneration | [2Fe-1S] desulfurated iron-sulfur cluster + ATP + H2O + SufBCD scaffold complex + SufSE with bound sulfur => ADP + 5 H+ + Phosphate + SufBCD with bound [2Fe-2S] cluster + SufSE sulfur acceptor complex | cytoplasm | - | XNR_4937 and XNR_4940 and XNR_4938 and XNR_4941 | -
SUF [2Fe-2S] Synthesis II | ATP + FADH2 + 2 Fe2+ + H2O + SufBCD with bound [2Fe-2S] cluster + 2 SufSE with bound sulfur => ADP + FAD + 7 H+ + Phosphate + SufBCD with two bound [2Fe-2S] clusters + 2 SufSE sulfur acceptor complex | cytoplasm | - | XNR_4937 and XNR_4940 and XNR_4938 and XNR_4941 | -
SUF [4Fe-4S] Reduction | FADH2 + 2 H+ + SufBCD with two bound [2Fe-2S] clusters => FAD + SufBCD with bound [4Fe-4S] cluster | cytoplasm | - | XNR_4937 and XNR_4940 and XNR_4938 | -
SUF [4Fe-4S] Transfer | 4 H+ + SufBCD with bound [4Fe-4S] cluster => [4Fe-4S] iron-sulfur cluster + SufBCD scaffold complex | cytoplasm | - | XNR_4937 and XNR_4940 and XNR_4938 | -
Lipoate synthase | [4Fe-4S] iron-sulfur cluster + 2 S-Adenosyl-L-methionine + NAD+ + Protein N6-(octanoyl)lysine => [2Fe-2S] iron-sulfur cluster + 2 5'-Deoxyadenosine + 2 Fe2+ + Protein N6-(lipoyl)lysine + 2 L-Methionine + NADH | cytoplasm | - | XNR_4688 | -
5'-deoxyadenosine nuclosidase | 5'-Deoxyadenosine + H2O => Adenine + 5'-deoxyribose | cytoplasm | - | - | -
Ferrochelatase | Fe2+ + Protoporphyrin => 2 H+ + Protoheme | cytoplasm | 4.99.1.1 | XNR_1013 | -
SUF [2Fe-2S] Synthesis | ATP + FADH2 + 2 Fe2+ + H2O + SufBCD scaffold complex + 2 SufSE with bound sulfur => ADP + FAD + 7 H+ + Phosphate + SufBCD with bound [2Fe-2S] cluster + 2 SufSE sulfur acceptor complex | cytoplasm | - | XNR_4937 and XNR_4940 and XNR_4938 and XNR_4941 | -
SUF [2Fe-2S] Transfer | 4 H+ + SufBCD with bound [2Fe-2S] cluster => [2Fe-2S] iron-sulfur cluster + SufBCD scaffold complex | cytoplasm | - | XNR_4937 and XNR_4940 and XNR_4938 | -
SUF Cysteine desulfuration | L-Cysteine + SufSE sulfur acceptor complex => L-Alanine + SufSE with bound sulfur | cytoplasm | - | XNR_4941 | -
sirohydrochlorin ferrochelatase | Fe2+ + sirohydrochlorin => 3 H+ + Siroheme | cytoplasm | 4.99.1.4 | XNR_5295 | -
MoaD sulfuration (nadh, assumed) | [Enzyme]-S-sulfanylcysteine + MoaD Protein with bound AMP + NADH => AMP + [Enzyme]-cysteine + MoaD Protein with thiocarboxylate + NAD+ | cytoplasm | - | (XNR_1347 and XNR_0122) or XNR_1602 | -
molybdopterin synthase | cyclic pyranopterin monophosphate + Cu2+ + 2 MoaD Protein with thiocarboxylate => 5 H+ + 2 MoaD Protein with carboxylate + molybdopterin | cytoplasm | - | XNR_0122 or XNR_1602 | -
molybdopterin synthase sulfurylase | ATP + H+ + MoaD Protein with carboxylate => MoaD Protein with bound AMP + Diphosphate | cytoplasm | - | XNR_1625 | -
molybdopterin adenylyltransferase | ATP + H+ + molybdopterin => Adenylated molybdopterin + Diphosphate | cytoplasm | 2.7.7.75 | XNR_2126 | -
bis-molybdenum cofactor synthase | molybdenum cofactor + Adenylated molybdopterin => AMP + bis-molybdenum cofactor + Cu2+ | cytoplasm | - | XNR_0123 or XNR_2128 or XNR_3058 | -
bis-molybdopterin guanine dinucleotide synthase (single GDP) | bis-molybdenum cofactor + GTP + H+ => bis-molybdopterin mono-guanine dinucleotide + Diphosphate | cytoplasm | - | XNR_3057 | -
bis-molybdopterin guanine dinucleotide synthase | bis-molybdopterin mono-guanine dinucleotide + GTP + H+ => bis-molybdopterin guanine dinucleotide + Diphosphate | cytoplasm | - | XNR_3057 | -
tungsten bispterin cofactor synthase | Adenylated molybdopterin + tungsten binding cofactor => AMP + tungsten bispterin cofactor + Cu2+ | cytoplasm | - | XNR_0123 or XNR_2128 or XNR_3058 | -
tungsten bispterin guanine dinucleotide synthase (single GDP) | tungsten bispterin cofactor + GTP + H+ => tungsten bispterin cofactor mono-guanine dinucleotide + Diphosphate | cytoplasm | - | XNR_3057 | -
tungsten bispterin guanine dinucleotide synthase | tungsten bispterin cofactor mono-guanine dinucleotide + GTP + H+ => tungsten bispterin cofactor guanine dinucleotide + Diphosphate | cytoplasm | - | XNR_3057 | -
molybdenum cofactor synthase | 2 H+ + Molybdate + Adenylated molybdopterin => AMP + Cu2+ + H2O + molybdenum cofactor | cytoplasm | 2.10.1.1 | XNR_0123 or XNR_2128 or XNR_3058 | -
molybdopterin guanine dinucleotide synthase | GTP + H+ + molybdenum cofactor => molybdopterin guanine dinucleotide + Diphosphate | cytoplasm | - | XNR_3057 | -
tungsten pterin cofactor synthase | 2 H+ + Adenylated molybdopterin + Tungstate => AMP + Cu2+ + H2O + tungsten binding cofactor | cytoplasm | - | XNR_0123 or XNR_2128 or XNR_3058 | -
Glutamyl-tRNA synthetase | ATP + L-Glutamate + tRNA (Glu) => AMP + L-Glutamyl-tRNA(Glu) + Diphosphate | cytoplasm | 6.1.1.17 | XNR_1265 or XNR_1336 or XNR_1337 | -
glutamyl-tRNA reductase | L-Glutamyl-tRNA(Glu) + H+ + NADPH => L-Glutamate 1-semialdehyde + NADP+ + tRNA (Glu) | cytoplasm | 1.2.1.70 | XNR_3531 | -
glutamate-1-semialdehyde aminotransferase | L-Glutamate 1-semialdehyde <=> 5-Amino-4-oxopentanoate | cytoplasm | 5.4.3.8 | XNR_3555 | -
porphobilinogen synthase | 2 5-Amino-4-oxopentanoate => 2 H2O + H+ + Porphobilinogen | cytoplasm | 4.2.1.24 | XNR_3534 | -
hydroxymethylbilane synthase | H2O + 4 Porphobilinogen => Hydroxymethylbilane + 4 Ammonium | cytoplasm | 2.5.1.61 | XNR_3532 | -
uroporphyrinogen-III synthase | Hydroxymethylbilane => H2O + Uroporphyrinogen III | cytoplasm | 4.2.1.75 | XNR_1849 or XNR_3533 | -
uroporphyrinogen methyltransferase | 2 S-Adenosyl-L-methionine + Uroporphyrinogen III => 2 S-Adenosyl-L-homocysteine + dihydrosirohydrochlorin + H+ | cytoplasm | 2.1.1.107 | XNR_3533 or XNR_5295 | -
sirohydrochlorin dehydrogenase (NAD) | dihydrosirohydrochlorin + NAD+ => H+ + NADH + sirohydrochlorin | cytoplasm | 1.3.1.76 | XNR_5295 | -
uroporphyrinogen decarboxylase (uroporphyrinogen III) | 4 H+ + Uroporphyrinogen III => 4 CO2 + Coproporphyrinogen III | cytoplasm | 4.1.1.37 | XNR_0762 | -
Oxygen Independent coproporphyrinogen-III oxidase | 2 S-Adenosyl-L-methionine + Coproporphyrinogen III => 2 CO2 + 2 5'-Deoxyadenosine + 2 L-Methionine + Protoporphyrinogen IX | cytoplasm | 1.3.99.22 | XNR_4378 | -
protoporphyrinogen oxidase (aerobic) | 1.5 O2 + Protoporphyrinogen IX => 3 H2O + Protoporphyrin | cytoplasm | 1.3.3.4 | XNR_0759 | -
O-Phospho-4-hydroxy-L-threonine:2-oxoglutarate aminotransferase | L-Glutamate + 2-Oxo-3-hydroxy-4-phosphobutanoate <=> 2-Oxoglutarate + O-Phospho-4-hydroxy-L-threonine | cytoplasm | 2.6.1.52 | XNR_2290 | -
2-succinyl-5-enolpyruvyl-6-hydroxy-3-cyclohexene-1-carboxylate synthase | 2-Oxoglutarate + H+ + Isochorismate <=> CO2 + 2-Succinyl-5-enolpyruvyl-6-hydroxy-3-cyclohexene-1-carboxylate | cytoplasm | 2.2.1.9 | - | -
2-succinyl-6-hydroxy-2,4-cyclohexadiene-1-carboxylate synthase | 2-Succinyl-5-enolpyruvyl-6-hydroxy-3-cyclohexene-1-carboxylate => Pyruvate + SHCHC | cytoplasm | 4.2.99.20 | - | -
o-succinylbenzoate synthase | SHCHC <=> H2O + O-succinylbenzoate | cytoplasm | 4.2.1.113 | - | -
o-succinylbenzoate-CoA ligase | ATP + CoA + O-succinylbenzoate => AMP + Diphosphate + o-Succinylbenzoyl-CoA | cytoplasm | 6.2.1.26 | - | -
naphthoate synthase | o-Succinylbenzoyl-CoA => CoA + 1,4-Dihydroxy-2-naphthoate | cytoplasm | 4.1.3.36 | - | -
4-Hydroxy-L-threonine synthase | H2O + O-Phospho-4-hydroxy-L-threonine => 4-Hydroxy-L-threonine + Phosphate | cytoplasm | 4.2.3.1 | XNR_1478 or XNR_2396 | -
adenosylcobyric acid synthase (glutamine-hydrolysing) | Adenosyl cobyrinate diamide + 4 ATP + 4 L-Glutamine + 4 H2O => adenosyl-cobyric acid + 4 ADP + 4 L-Glutamate + 4 H+ + 4 Phosphate | cytoplasm | 6.3.5.10 | XNR_4972 | -
aspartate 1-decarboxylase | L-Aspartate + H+ => beta-Alanine + CO2 | cytoplasm | 4.1.1.11, 4.1.1.15 | XNR_0119 or XNR_3726 or XNR_4602 | -
L-aspartate oxidase | L-Aspartate + Ubiquinone => Iminoaspartate + ubiquinol-8 | cytoplasm | 1.4.3.16 | XNR_3474 | -
quinolinate synthase | Dihydroxyacetone phosphate + Iminoaspartate => 2 H2O + H+ + Phosphate + Quinolinate | cytoplasm | 2.5.1.72 | XNR_4717 | -
nicotinate-nucleotide diphosphorylase (carboxylating) | 2 H+ + 5-Phospho-alpha-D-ribose 1-diphosphate + Quinolinate => CO2 + Nicotinate D-ribonucleotide + Diphosphate | cytoplasm | 2.4.2.19 | XNR_3475 | -
Nicotinate-nucleotide dimethylbenzimidazole phosphoribosyltransferase | 5,6-Dimethylbenzimidazole + Nicotinate D-ribonucleotide <=> N1-(5-Phospho-alpha-D-ribosyl)-5,6-dimethylbenzimidazole + H+ + Nicotinate | cytoplasm | 2.4.2.21 | XNR_4706 or XNR_5294 | -
alpha-ribazole 5-phosphate phosphatase | N1-(5-Phospho-alpha-D-ribosyl)-5,6-dimethylbenzimidazole + H2O => Phosphate + N1-(alpha-D-ribosyl)-5,6-dimethylbenzimidazole | cytoplasm | 3.1.3.73 | XNR_4583 | -
Adenosylcobalamin 5'-phosphate synthase | Adenosine-GDP-cobinamide + N1-(alpha-D-ribosyl)-5,6-dimethylbenzimidazole => Adenosylcobalamin + GMP + H+ | cytoplasm | 2.7.8.26 | XNR_4704 | -
nicotinic acid mononucleotide pyrophosphorylase | ATP + H2O + Nicotinate + 5-Phospho-alpha-D-ribose 1-diphosphate => ADP + Nicotinate D-ribonucleotide + Phosphate + Diphosphate | cytoplasm | 6.3.4.21 | XNR_1792 | -
nicotinamidase | H2O + Nicotinamide <=> Nicotinate + Ammonium | cytoplasm | 3.5.1.19 | XNR_1793 | -
L-aspartate oxidase | L-Aspartate + Fumarate => Iminoaspartate + Succinate | cytoplasm | 1.5.99 | XNR_3474 | -
L-aspartate oxidase | L-Aspartate + O2 => Hydrogen peroxide + Iminoaspartate | cytoplasm | 1.4.3.16 | XNR_3474 | -
Cobinamide adenyltransferase | ATP + Cobinamide + H+ => Adenosyl cobinamide + Inorganic triphosphate | cytoplasm | 2.5.1.17 | XNR_1453 or XNR_4970 | -
Adenosyl cobinamide kinase | Adenosyl cobinamide + ATP => Adenosyl cobinamide phosphate + ADP + H+ | cytoplasm | 2.7.1.156 | XNR_4708 | -
Adenosyl cobinamide phosphate guanyltransferase | Adenosyl cobinamide phosphate + GTP + H+ => Adenosine-GDP-cobinamide + Diphosphate | cytoplasm | 2.7.7.62 | XNR_4708 | -
cob(I)alamin adenosyltransferase | ATP + Cob(I)alamin + H+ => Adenosylcobalamin + Inorganic triphosphate | cytoplasm | 2.5.1.17 | XNR_1453 or XNR_4970 | -
cobalt-precorrin-6A reductase | cobalt-precorrin 6 + H+ + NADPH => cobalt-dihydro-precorrin 6 + NADP+ | cytoplasm | 1.3.1.54 | XNR_4671 | -
cyclic pyranopterin monophosphate synthase | GTP + H2O => cyclic pyranopterin monophosphate + Diphosphate | cytoplasm | 4.1.99.18 | XNR_0124 or (XNR_4999 and XNR_2127) | -
3,4-Dihydroxy-2-butanone-4-phosphate synthase | D-Ribulose 5-phosphate => 3,4-dihydroxy-2-butanone 4-phosphate + Formate + H+ | cytoplasm | 4.1.99.12 | XNR_5408 | -
riboflavin synthase | 4-(1-D-Ribitylamino)-5-aminouracil + 3,4-dihydroxy-2-butanone 4-phosphate => 6,7-Dimethyl-8-(1-D-ribityl)lumazine + 2 H2O + Phosphate | cytoplasm | 2.5.1.78 | XNR_5409 | -
riboflavin synthase | 2 6,7-Dimethyl-8-(1-D-ribityl)lumazine => 4-(1-D-Ribitylamino)-5-aminouracil + Riboflavin | cytoplasm | 2.5.1.9 | XNR_5406 | -
flavin reductase | H+ + NADPH + Riboflavin <=> NADP+ + Reduced riboflavin | cytoplasm | 6.2.1.1 | XNR_0710 | -
riboflavin kinase | ATP + Riboflavin <=> ADP + FMN + H+ | cytoplasm | 2.7.1.26 | XNR_1141 | -
FMN adenylyltransferase | ATP + FMN + H+ => FAD + Diphosphate | cytoplasm | 2.7.7.2 | XNR_1141 | -
FMN reductase | FMN + H+ + NADH <=> Reduced FMN + NAD+ | cytoplasm | 1.5.1.42 | XNR_3551 | -
FMN reductase | FMN + H+ + NADPH <=> Reduced FMN + NADP+ | cytoplasm | 1.5.1.38 | XNR_0710 or XNR_3551 | -
5,6-dimethylbenzimidazole synthase | Reduced FMN + O2 => 5,6-Dimethylbenzimidazole + D-Erythrose 4-phosphate + Dialuric acid | cytoplasm | 1.14.99.40 | - | -
Erythrose 4-phosphate dehydrogenase | D-Erythrose 4-phosphate + H2O + NAD+ => 4-Phospho-D-erythronate + 2 H+ + NADH | cytoplasm | 1.2.1.72 | XNR_0959 or XNR_3771 or XNR_4919 | -
1-Deoxy-D-xylulose kinase | ATP + 1-deoxy-D-xylulose => ADP + 1-deoxy-D-xylulose 5-phosphate + H+ | cytoplasm | 2.7.1 | XNR_0196 or XNR_4472 | -
FAD reductase | FAD + H+ + NADPH => FADH2 + NADP+ | cytoplasm | 1.5.1.45 | XNR_0710 | -
S-hydroxymethyl-glutathione dehydrogenase;NAD- and glutathione-dependent formaldehyde dehydrogenase;hydroxymethylglutathione dehydrogenase (NADH) | S-(hydroxymethyl)glutathione + NAD+ => S-formylglutathione + H+ + NADH | cytoplasm | 1.1.1.284 | XNR_5118 or XNR_5600 or XNR_5829 | -
GDP diphosphokinase | ATP + GDP => AMP + H+ + Guanosine 3',5'-bis(diphosphate) | cytoplasm | 2.7.6.5 | XNR_1071 or XNR_5340 | -
guanosine-3',5'-bis(diphosphate) 3'-diphosphatase | H2O + Guanosine 3',5'-bis(diphosphate) => GDP + Diphosphate | cytoplasm | 3.1.7.2 | XNR_1071 or XNR_5340 | -
GTP cyclohydrolase I | GTP + H2O => 2-Amino-4-hydroxy-6-(erythro-1,2,3-trihydroxypropyl)dihydropteridine triphosphate + Formate + H+ | cytoplasm | 3.5.4.16 | XNR_3431 | -
GTP cyclohydrolase II (25drapp) | GTP + 3 H2O => 2,5-Diamino-6-(ribosylamino)-4-(3H)-pyrimidinone 5'-phosphate + Formate + 2 H+ + Diphosphate | cytoplasm | 3.5.4.25 | XNR_5408 | -
diaminohydroxyphosphoribosylaminopryrimidine deaminase (25drapp) | 2,5-Diamino-6-(ribosylamino)-4-(3H)-pyrimidinone 5'-phosphate + H2O + H+ => 5-Amino-6-(5'-phosphoribosylamino)uracil + Ammonium | cytoplasm | 3.5.4.26 | XNR_5405 | -
5-amino-6-(5-phosphoribosylamino)uracil reductase | 5-Amino-6-(5'-phosphoribosylamino)uracil + H+ + NADPH <=> 5-Amino-6-(5'-phosphoribitylamino)uracil + NADP+ | cytoplasm | 1.1.1.193 | XNR_0746 or XNR_5405 | -
pyrimidine phosphatase | 5-Amino-6-(5'-phosphoribitylamino)uracil + H2O => 4-(1-D-Ribitylamino)-5-aminouracil + Phosphate | cytoplasm | 3.1.3.- | - | -
GTP diphosphokinase | ATP + GTP => AMP + Guanosine 3'-diphosphate 5'-triphosphate + H+ | cytoplasm | 2.7.6.5 | XNR_1071 or XNR_5340 | -
guanosine 3'-diphosphate 5'-triphosphate 3'-diphosphatase | Guanosine 3'-diphosphate 5'-triphosphate + H2O => GTP + Diphosphate | cytoplasm | 3.1.7.2 | XNR_1071 or XNR_5340 | -
guanosine-5'-triphosphate,3'-diphosphate diphosphatase | Guanosine 3'-diphosphate 5'-triphosphate + H2O => H+ + Phosphate + Guanosine 3',5'-bis(diphosphate) | cytoplasm | 3.6.1.11, 3.6.1.40 | XNR_2002 or XNR_3500 | -
4-hydroxybenzoate octaprenyltransferase | 4-hydroxybenzoate + all-trans-Octaprenyl diphosphate => 3-octaprenyl-4-hydroxybenzoate + Diphosphate | cytoplasm | 2.5.1.39 | XNR_0387 or XNR_3565 | -
3-octaprenyl-4-hydroxybenzoate decarboxylase | 3-octaprenyl-4-hydroxybenzoate + H+ => 2-octaprenylphenol + CO2 | cytoplasm | 4.1.1.98 | XNR_3564 or XNR_3566 | -
hydroxymethylpyrimidine kinase (ATP) | 4-Amino-5-hydroxymethyl-2-methylpyrimidine + ATP => 4-Amino-2-methyl-5-phosphomethylpyrimidine + ADP + H+ | cytoplasm | 2.7.1.49 | XNR_1243 | -
phosphomethylpyrimidine kinase | 4-Amino-2-methyl-5-phosphomethylpyrimidine + ATP => 2-Methyl-4-amino-5-hydroxymethylpyrimidine diphosphate + ADP | cytoplasm | 2.7.4.7 | XNR_1243 | -
Lipoate-ATP adenylate transferase | ATP + Lipoate => lipoyl-AMP + Diphosphate | cytoplasm | 6.3.1.20 | XNR_0483 | -
Lipoyl-adenylate protein ligase | lipoyl-AMP => AMP + H+ + Protein N6-(lipoyl)lysine | cytoplasm | 6.3.1.20 | XNR_0483 | -
Lipoyl(octanoyl) transferase | H+ + Octanoyl-ACP (n-C8:0ACP) => acyl carrier protein + Protein N6-(octanoyl)lysine | cytoplasm | 2.3.1.181 | XNR_4689 | -
NAD diphosphatase | H2O + NAD+ => AMP + 2 H+ + NMN | cytoplasm | 3.6.1.22 | XNR_1617 | -
nicotinamide-nucleotide adenylyltransferase | ATP + H+ + NMN <=> NAD+ + Diphosphate | cytoplasm | 2.7.7.18 | XNR_4358 | -
NMN amidohydrolase | H2O + NMN => Ammonium + Nicotinate D-ribonucleotide | cytoplasm | 3.5.1.42 | XNR_1109 | -
NAD kinase | ATP + NAD+ => ADP + H+ + NADP+ | cytoplasm | 2.7.1.23 | XNR_5040 | -
NAD synthase (nh3) | ATP + Deamino-NAD+ + Ammonium => AMP + H+ + NAD+ + Diphosphate | cytoplasm | 6.3.1.5, 6.3.5.1 | XNR_4626 | -
Octanoate non-lipoylated apo domain ligase | ATP + H+ + octanoate (n-C8:0) => AMP + Protein N6-(octanoyl)lysine + Diphosphate | cytoplasm | - | XNR_0483 | -
3-Oxo-glutaryl-[ACP] methyl ester reductase | H+ + NADPH + 3-Oxo-glutaryl-[acyl-carrier protein] methyl ester => 3-Hydroxyglutaryl-[acyl-carrier protein] methyl ester + NADP+ | cytoplasm | 1.1.1.100 | XNR_3581 or XNR_4461 or XNR_4989 or XNR_5007 or XNR_5492 or XNR_5493 or XNR_5881 | -
3-Oxo-glutaryl-[ACP] methyl ester dehydratase | 3-Hydroxyglutaryl-[acyl-carrier protein] methyl ester => Enoylglutaryl-[acyl-carrier protein] methyl ester + H2O | cytoplasm | 4.2.1.59 | - | -
Enoylglutaryl-[ACP] methyl ester reductase | Enoylglutaryl-[acyl-carrier protein] methyl ester + H+ + NADPH => Glutaryl-[acyl-carrier protein] methyl ester + NADP+ | cytoplasm | 1.3.1.10 | XNR_5008 | -
3-Oxo-pimeloyl-[ACP] methyl ester synthase | Glutaryl-[acyl-carrier protein] methyl ester + H+ + Malonyl-[acyl-carrier protein] => acyl carrier protein + CO2 + 3-Oxo-pimeloyl-[acyl-carrier protein] methyl ester | cytoplasm | 2.3.1.179 | XNR_4509 | -
3-Oxo-pimeloyl-[ACP] methyl ester reductase | H+ + NADPH + 3-Oxo-pimeloyl-[acyl-carrier protein] methyl ester => 3-Hydroxypimeloyl-[acyl-carrier protein] methyl ester + NADP+ | cytoplasm | 1.1.1.100 | XNR_3581 or XNR_4461 or XNR_4989 or XNR_5007 or XNR_5492 or XNR_5493 or XNR_5881 | -
3-Oxo-pimeloyl-[ACP] methyl ester dehydratase | 3-Hydroxypimeloyl-[acyl-carrier protein] methyl ester => Enoylpimeloyl-[acyl-carrier protein] methyl ester + H2O | cytoplasm | 4.2.1.59 | - | -
Enoylpimeloyl-[ACP] methyl ester reductase | Enoylpimeloyl-[acyl-carrier protein] methyl ester + H+ + NADPH => NADP+ + Pimeloyl-[acyl-carrier protein] methyl ester | cytoplasm | 1.3.1.10 | XNR_5008 | -
Pimeloyl-[ACP] methyl ester esterase | H2O + Pimeloyl-[acyl-carrier protein] methyl ester => Pimeloyl-[acyl-carrier protein] + Methanol | cytoplasm | 3.1.1.85 | - | -
pyridoxine 5'-phosphate oxidase | O2 + Pyridoxine 5'-phosphate => Hydrogen peroxide + Pyridoxal 5'-phosphate | cytoplasm | 1.4.3.5 | XNR_2238 or XNR_2267 | -
tyrosine lyase | S-Adenosyl-L-methionine + NADPH + L-Tyrosine => p-Cresol + 5'-Deoxyadenosine + dehydroglycine + H+ + L-Methionine + NADP+ | cytoplasm | 4.1.99.19 | XNR_4769 | -
isochorismate synthase | chorismate <=> Isochorismate | cytoplasm | 5.4.4.2 | XNR_4836 | -
threonine-phosphate synthase | ATP + L-Threonine <=> ADP + H+ + L-Threonine O-3-phosphate | cytoplasm | 2.7.1.177 | - | -
threonine-phosphate decarboxylase | H+ + L-Threonine O-3-phosphate => D-1-Aminopropan-2-ol O-phosphate + CO2 | cytoplasm | 4.1.1.81 | XNR_4967 | -
ATP-dependent DNA helicase | H2O + Dihydroneopterin phosphate => Dihydroneopterin + H+ + Phosphate | cytoplasm | 3.6.1.- | - | -
dihydroneopterin aldolase reversible | Dihydroneopterin <=> 6-hydroxymethyl dihydropterin + Glycolaldehyde | cytoplasm | 4.1.2.25 | XNR_3434 | -
6-hydroxymethyl-dihydropterin pyrophosphokinase | 6-hydroxymethyl dihydropterin + ATP => 6-hydroxymethyl-dihydropterin pyrophosphate + AMP + H+ | cytoplasm | 2.7.6.3 | XNR_3433 | -
Dihydroneopterin epimerase | Dihydroneopterin <=> Dihydromonapterin | cytoplasm | - | XNR_3434 | -

Genes: XNR_1478, XNR_2396, XNR_4708, XNR_3772, XNR_3044, XNR_5309, XNR_3034, XNR_5308, XNR_5862, XNR_4972, XNR_4704, XNR_0091, XNR_1361, XNR_5559, XNR_5561, XNR_0746, XNR_5405, XNR_0119, XNR_3726, XNR_4602, XNR_3474, XNR_0123, XNR_2128, XNR_3058, XNR_3057, XNR_5560, XNR_1453, XNR_4970, XNR_2086, XNR_4671, XNR_0124, XNR_4999, XNR_2127, XNR_4378, XNR_5408, XNR_5558, XNR_4331, XNR_3434, XNR_1663, XNR_3436, XNR_0269, XNR_1552, XNR_5683, XNR_5847, XNR_4145, XNR_4886, XNR_1164, XNR_0772, XNR_0196, XNR_4472, XNR_0959, XNR_3771, XNR_4919, XNR_5008, XNR_0710, XNR_5118, XNR_5600, XNR_5829, XNR_1013, XNR_1141, XNR_3551, XNR_3555, XNR_1071, XNR_5340, XNR_3531, XNR_1265, XNR_1336, XNR_1337, XNR_3431, XNR_2002, XNR_3500, XNR_0387, XNR_3565, XNR_4933, XNR_4930, XNR_3532, XNR_1243, XNR_3433, XNR_1347, XNR_4723, XNR_4941, XNR_0281, XNR_0483, XNR_4689, XNR_4688, XNR_1162, XNR_2566, XNR_2567, XNR_0122, XNR_1602, XNR_4623, XNR_2126, XNR_1625, XNR_1617, XNR_5040, XNR_4626, XNR_1792, XNR_4358, XNR_1109, XNR_1793, XNR_4706, XNR_5294, XNR_3475, XNR_3581, XNR_4461, XNR_4989, XNR_5007, XNR_5492, XNR_5493, XNR_5881, XNR_2290, XNR_3564, XNR_3566, XNR_4509, XNR_3473, XNR_2238, XNR_2267, XNR_3476, XNR_3763, XNR_3534, XNR_5374, XNR_0759, XNR_1238, XNR_5409, XNR_5406, XNR_4583, XNR_4937, XNR_4940, XNR_4938, XNR_5295, XNR_1777, XNR_4967, XNR_1244, XNR_4774, XNR_4769, XNR_4414, XNR_3533, XNR_1849, XNR_0762, XNR_4836, XNR_4717, XNR_4770, XNR_4832

Subsystem: Cofactor and Prosthetic Group Biosynthesis